SNORA57 (Homo sapiens): relations recorded in Comparative Toxicogenomics Database

SNORA57 is affected by Lactic Acid [PMID 30851411]; bisphenol A [PMID 30903817]; doxorubicin [PMID 29803840].